# Gaucher disease
KEGG disease H00126
Category: Inherited metabolic disorder, Lysosomal disease

Gaucher disease (GD) is an autosomal recessive lysosomal storage disorder caused by deficient beta-glucocerebrosidase (glucosylceramidase) activity or saposin C which is an activator of beta-glucocerebrosidase in sphingolipid metabolism. The enzymatic defects lead to the accumulation of glucosylceramide (GC) in lysosomes of affected cells. Despite the fact that Gaucher Disease consists of a phenotype, with varying degrees of severity, it has been sub-divided in three subtypes according to the presence or absence of neurological involvement. The sub-types are Type 1, 2 and 3.

[Genes]
  (GD1/GD2/GD3/GD3C) GBA1 (glucosylceramidase beta 1)
  (GDSAPC) PSAP (prosaposin)

[Pathways]
  Sphingolipid metabolism (hsa00600)
  Lysosome (hsa04142)

[Networks]
  Sphingolipid degradation (nt06014)
  Cornified envelope formation (nt06545)
  Lysosome (nt06551)

[Drugs]
  Imiglucerase
  Velaglucerase alfa
  Taliglucerase alfa
  Miglustat
  Eliglustat tartrate

[Parent group]
  Sphingolipidosis
  Lysosomal storage disease
  Progressive myoclonic epilepsy

[Subgroups]
  Noncerebral juvenile Gaucher disease (GD1)
  Acute neuropathic Gaucher disease (GD2)
  Subacute neuropathic Gaucher disease (GD3)
  Perinatal lethal Gaucher disease
  Atypical Gaucher disease due to saposin C deficiency (GDSAPC)

[Classification]
  Human diseases in ICD-11 classification > 05 Endocrine, nutritional or metabolic diseases > Metabolic disorders > Inborn errors of metabolism > 5C56  Lysosomal diseases
  Pathway-based classification of diseases > Lipid/glycolipid metabolism > nt06014  Sphingolipid degradation
  Pathway-based classification of diseases > Cellular processes > nt06551  Lysosome
  Pathway-based classification of diseases > Cellular processes > nt06545  Cornified envelope formation

[Comment]
  The most common mutations: N370S, L444P, 84GG, IVS2+1G>A, V394L, del55bp, D409H, R496H, and RecNciI.

[Cross-references]
  ICD-11: 5C56.0Y
  MeSH: D005776
  OMIM: 230800 230900 231000 231005 608013 610539

[References]
  Heese BA. Current strategies in the management of lysosomal storage diseases. Semin Pediatr Neurol 15:119-26 (2008) doi:10.1016/j.spen.2008.05.005
  Butters TD. Gaucher disease. Curr Opin Chem Biol 11:412-8 (2007) doi:10.1016/j.cbpa.2007.05.035
  Sidransky E. Gaucher disease: complexity in a "simple" disorder. Mol Genet Metab 83:6-15 (2004) doi:10.1016/j.ymgme.2004.08.015
  Wenger DA et al. Insights into the diagnosis and treatment of lysosomal storage diseases. Arch Neurol 60:322-8 (2003) doi:10.1001/archneur.60.3.322
  Ben Turkia H et al. Velaglucerase alfa enzyme replacement therapy compared with imiglucerase in patients with Gaucher disease. Am J Hematol 88:179-84 (2013) PMID:23400823 [mutations]
  Jmoudiak M and Futerman AH. Gaucher disease: pathological mechanisms and modern management. Br J Haematol 129:178-88 (2005) PMID:15813845 [GBA1]
  Schnabel D et al. Mutation in the sphingolipid activator protein 2 in a patient with a variant of Gaucher disease. FEBS Lett 284:57-9 (1991) PMID:2060627 [PSAP]
